PR:P00533
Homo sapiens, iPTMnet

Substrates (phosphorylation sites) (1):
- CTNNB1 (catenin beta 1): Y654 (PRO); PMID 23640056
